Chlorophyll biosynthesis (light-independent) in Claytosmunda claytoniana (Interrupted fern) (Osmunda claytoniana)

Class: Porphyrin-containing compound metabolism

Member: Light-independent protochlorophyllide reductase subunit B, gene chlB, UniProt P37851, EC 1.3.7.7
  chlorophyllide a + oxidized 2[4Fe-4S]-[ferredoxin] + 2 ADP + 2 phosphate = protochlorophyllide a + reduced 2[4Fe-4S]-[ferredoxin] + 2 ATP + 2 H2O [RHEA:28202]
  Cofactors: [4Fe-4S] cluster
  Location: Plastid, chloroplast
